GPSM1 (Homo sapiens): relations recorded in Comparative Toxicogenomics Database
Pathway Commons computed the links between genes from records about chemicals. Many just mean that two genes share a chemical or a treatment in the cited papers.

GPSM1 has its expression controlled by NOG [PMID 27188386].
GPSM1 is affected by 17beta-estradiol [PMID 23019147, 31614463]; 2-methylcholine [PMID 21179406]; 2-palmitoylglycerol [PMID 37199045]; Aflatoxin B2 alpha [PMID 30157460]; Copper [PMID 24690739]; N(alpha)-methyl-L-tryptophan [PMID 31054353]; N-Nitrosopyrrolidine [PMID 32234424]; O-methyleugenol [PMID 32234424]; Resveratrol [PMID 23557933]; aflatoxin B1 [PMID 19770486, 21641981, 22100608]; benzo[a]pyrene [PMID 22316170, 27901495, 32234424]; benzo[e]pyrene [PMID 30157460]; bisphenol A [PMID 25047013, 30816183, 34947998, 36232920]; cobalt dichloride [PMID 19320972]; copper(II) sulfate [PMID 19549813]; cyclosporin A [PMID 27989131]; diazinon [PMID 22964155]; disulfiram [PMID 24690739]; dorsomorphin [PMID 27188386]; doxorubicin [PMID 29803840]; genistein [PMID 23019147]; methapyrilene [PMID 30157460]; paracetamol [PMID 29067470, 33387578]; phenobarbital [PMID 19159669]; temozolomide [PMID 31758290].
GPSM1 is affected by tris(2-butoxyethyl) phosphate [PMID 29024780]; valproic acid [PMID 23179753, 25979313, 26272509, 27188386, 29154799].